Source: MetaCyc pathway diagram

Processes:
1. adenine + α-D-ribose-1-phosphate <=> adenosine + phosphate
   catalysed by: DeoD; Pnp; PpnP
2. H2O + adenosine + H+ => inosine + ammonium
   catalysed by: Add (inhibited by coformycin, p-chloromercuribenzoate); adenosine deaminase; adenosine deaminase (inhibited by EHNA, 2'-deoxycoformycin)
3. inosine + ATP => H+ + ADP + IMP
   catalysed by: inosine kinase / guanosine kinase [mitochondrial intermembrane space] (needs or is activated by Mg2+ [mitochondrial intermembrane space], K+ [mitochondrial intermembrane space]) (inhibited by GMP [mitochondrial intermembrane space], GTP [mitochondrial intermembrane space], GDP [mitochondrial intermembrane space], guanosine [mitochondrial intermembrane space]); Gsk (needs or is activated by K+, Mg2+, ATP) (inhibited by Zn2+, Cu2+)

Pathway name: adenine and adenosine salvage V

Identifier: PWY-6611
